MNXR135582: R07526

Reaction: 2-oxospirilloxanthin + O2 = 2,2'-dioxospirilloxanthin + H2O
Mass and charge balanced.
Compounds:
- 2-oxospirilloxanthin (MNXM5487; chebi:64792), C42H58O3, charge 0, SMILES COC(C)(C)C/C=C/C(C)=C/C=C/C(C)=C/C=C/C(C)=C/C=C/C=C(C)/C=C/C=C(C)/C=C/C=C(C)/C=C/C(=O)C(C)(C)OC
- O2 (MNXM735438; chebi:15379), O2, charge 0, SMILES O=O
- 2,2'-dioxospirilloxanthin (MNXM8037; chebi:64793), C42H56O4, charge 0, SMILES COC(C)(C)C(=O)/C=C/C(C)=C/C=C/C(C)=C/C=C/C(C)=C/C=C/C=C(C)/C=C/C=C(C)/C=C/C=C(C)/C=C/C(=O)C(C)(C)OC
- H2O (WATER; mnx:WATER), H2O, charge 0, SMILES [H]O[H]
EC numbers: 1.-.-.-

The same reaction in each source database:
- ModelSEED rxn07357 (R07526): O2 + 2-Ketospirilloxanthin = H2O + 2,2'-Diketospirilloxanthin
